teferrol
Rattus norvegicus, Comparative Toxicogenomics Database, MeSH C013276

Interactions in context:
- [teferrol results in increased abundance of Iron] which results in decreased activity of ACHE protein (PMID 35307918)
- [teferrol results in increased abundance of Iron] which results in increased activity of CAT protein (PMID 35307918)
- [teferrol results in increased abundance of Iron] which results in increased phosphorylation of MAPK1 protein (PMID 35307918)
- [teferrol results in increased abundance of Iron] which results in increased phosphorylation of MAPK3 protein (PMID 35307918)
- [teferrol results in increased abundance of Iron] which results in increased phosphorylation of MAPK8 protein (PMID 35307918)
- [teferrol results in increased abundance of Iron] which results in increased expression of NOS2 mRNA (PMID 35307918)

Effects on cell and tissue processes:
- [teferrol results in increased abundance of Iron] which results in decreased acid phosphatase activity, in Brain (PMID 35307918)
- [teferrol results in increased abundance of Iron] which results in increased ATP-dependent activity, in Brain (PMID 35307918)
- [teferrol results in increased abundance of Iron] which affects glutathione metabolic process, in Brain (PMID 35307918)
- [[teferrol results in increased abundance of Iron] which affects glutathione metabolic process] which results in decreased abundance of Glutathione, in Brain (PMID 35307918)
- [teferrol results in increased abundance of Iron] which affects lipid catabolic process, in Brain (PMID 35307918)
- [[teferrol results in increased abundance of Iron] which affects lipid catabolic process] which results in increased abundance of Malondialdehyde, in Brain (PMID 35307918)
- [teferrol results in increased abundance of Iron] which results in increased superoxide dismutase activity, in Brain (PMID 35307918)
